The binding sites on human epidermal growth factor receptor 2 (HER2) for FDA-approved HER2-directed therapies
Recent advances in the development of anti-HER2 antibodies and antibody-drug conjugates. Deborah J.L. Wong, et al. Ann Transl Med. 2014 Dec;2(12):122. PMC4260046, Figure 1

Schematic of the binding sites on human epidermal growth factor receptor 2 (HER2) for FDA-approved HER2-directed therapies. HER2 is a transmembrane receptor. Activation of HER2 results in cell signaling through the MAPK (RAS, RAF, MEK, and ERK) pathway and PI3K/Akt/mTOR pathways, leading to cellular proliferation. Trastuzumab and T-DM1 binds to the juxtamembrane domain of HER and inhibits cell signaling. T-DM1 is then endocytosed and DM-1 is released within the cell, where it can exert its cytotoxic effect via inhibiting microtubule function. In contrast pertuzumab binds domain II of the extracellular domain of HER2, preventing receptor heterodimerization with HER1, HER3, and HER4, and cell signaling. The tyrosine kinase inhibitor lapatinib binds the intracellular adenosine triphosphate binding domain of HER1 and HER2 and results in inhibition of cell signaling.
